Pathway: thiamine diphosphate biosynthesis
Organism: Aeropyrum pernix (strain ATCC 700893 / DSM 11879 / JCM 9820 / NBRC 100138 / K1)

Class: Cofactor biosynthesis

Member: Thiamine thiazole synthase, gene thi4 (APE_2149.1), UniProt Q9Y9Z0, EC 2.4.2.60
  [ADP-thiazole synthase]-L-cysteine + glycine + NAD(+) = [ADP-thiazole synthase]-dehydroalanine + ADP-5-ethyl-4-methylthiazole-2-carboxylate + nicotinamide + 3 H2O + 2 H(+) [RHEA:55708]
  Cofactors: Fe(2+)
  Function: Involved in biosynthesis of the thiamine precursor thiazole. Catalyzes the conversion of NAD and glycine to adenosine diphosphate 5-(2-hydroxyethyl)-4-methylthiazole-2-carboxylic acid (ADT), an adenylated thiazole intermediate. The reaction includes an iron-dependent sulfide transfer from a conserved cysteine residue of the protein to a thiazole intermediate. The enzyme can only undergo a single turnover, which suggests it is a suicide enzyme.
  Evidence for the pathway: by sequence model
Member: Probable tRNA sulfurtransferase, gene thiI (APE_0465.1), UniProt Q9YEW8, EC 2.8.1.4
  [ThiI sulfur-carrier protein]-S-sulfanyl-L-cysteine + a uridine in tRNA + 2 reduced [2Fe-2S]-[ferredoxin] + ATP + H(+) = [ThiI sulfur-carrier protein]-L-cysteine + a 4-thiouridine in tRNA + 2 oxidized [2Fe-2S]-[ferredoxin] + AMP + diphosphate [RHEA:24176]
  [ThiS sulfur-carrier protein]-C-terminal Gly-Gly-AMP + S-sulfanyl-L-cysteinyl-[cysteine desulfurase] + AH2 = [ThiS sulfur-carrier protein]-C-terminal-Gly-aminoethanethioate + L-cysteinyl-[cysteine desulfurase] + A + AMP + 2 H(+) [RHEA:43340]
  Location: Cytoplasm
  Function: Catalyzes the ATP-dependent transfer of a sulfur to tRNA to produce 4-thiouridine in position 8 of tRNAs, which functions as a near-UV photosensor. Also catalyzes the transfer of sulfur to the sulfur carrier protein ThiS, forming ThiS-thiocarboxylate. This is a step in the synthesis of thiazole, in the thiamine biosynthesis pathway. The sulfur is donated as persulfide by IscS.
  Evidence for the pathway: by sequence model
